GSN-AS1 (Homo sapiens): relations recorded in Comparative Toxicogenomics Database
This database curates links between chemicals and genes. Its gene-to-gene pairs are inferred by rule, often only because both genes are linked to the same chemical, so the cited papers may not show a direct effect.

GSN-AS1 controls expression of GSN [PMID 33656867].
GSN-AS1 is affected by Lactic Acid [PMID 30851411]; Resveratrol [PMID 23557933]; hydroxyl [PMID 33656867]; ozone [PMID 33656867].